Id2 (MGI:MGI:96397)
GO-CAM causal activity model. Organism: Mus musculus.

Annotated activities:
- Id2 acts causally upstream of or within positive regulation of fat cell differentiation (occurs in white fat) [PMID 18562627]
- Id2 acts causally upstream of or within entrainment of circadian clock [PMID 19217292]
- Id2 acts causally upstream of or within regulation of lipid metabolic process [PMID 19740747]
- Id2 acts causally upstream of or within negative regulation of B cell differentiation (occurs in spleen) [PMID 18523151]
- Id2 acts causally upstream of or within negative regulation of transcription by RNA polymerase II [PMID 8233567]
- Id2 acts causally upstream of or within metanephros development (results in development of renal pelvis) [PMID 15569159]
- Id2 acts causally upstream of or within cell development (occurs in mature natural killer cell; occurs in bone marrow) [PMID 17452521]
- Id2 acts causally upstream of or within natural killer cell differentiation (occurs in spleen; results in acquisition of features of mature natural killer cell) [PMID 17452521]
- Id2 acts causally upstream of or within oligodendrocyte development (results in development of oligodendrocyte) [PMID 11301021]
- Id2 acts causally upstream of or within Peyer's patch development (results in development of Peyer's patch) [PMID 17452521]
- Id2 acts causally upstream of or within thigmotaxis [PMID 23264561]
- Id2 acts causally upstream of or within positive regulation of gene expression [PMID 23264561]
- Id2 acts causally upstream of or within negative regulation of B cell differentiation (occurs in thymus) [PMID 18523151]
- Id2 acts causally upstream of or within negative regulation of transcription by RNA polymerase II (occurs in neuroblast (sensu Vertebrata); input Hes1) [PMID 19109490]
- Id2 acts causally upstream of or within negative regulation of DNA binding [PMID 1922066]
- Id2 acts causally upstream of or within negative regulation of oligodendrocyte differentiation [PMID 11301021]
- Id2 acts causally upstream of or within negative regulation of osteoblast differentiation [PMID 15246553]
- Id2 acts causally upstream of or within positive regulation of macrophage differentiation [PMID 15616565]
- Id2 acts causally upstream of or within negative regulation of transcription by RNA polymerase II (input Cav3) [PMID 10835421]
- Id2 acts causally upstream of or within adult locomotory behavior [PMID 23264561]
- Id2 acts causally upstream of or within cell maturation (occurs in spleen; results in maturation of mature natural killer cell) [PMID 17452521]
- Id2 acts causally upstream of or within positive regulation of erythrocyte differentiation (occurs in thymus) [PMID 18523151]
- Id2 acts causally upstream of or within leukocyte differentiation (occurs in spleen) [PMID 12532109]
- Id2 acts causally upstream of or within bundle of His development (results in development of atrioventricular bundle) [PMID 17604724]
- Id2 acts causally upstream of or within adipose tissue development (results in development of white fat) [PMID 18562627]
- Id2 acts causally upstream of or within negative regulation of neuron differentiation (occurs in main olfactory bulb) [PMID 19109490]
- Id2 acts causally upstream of or within cell maturation (occurs in bone marrow; results in maturation of mature natural killer cell) [PMID 17452521]
- Id2 acts causally upstream of or within lymph node development [PMID 10687308]
- Id2 acts causally upstream of or within natural killer cell differentiation (occurs in bone marrow; results in acquisition of features of mature natural killer cell) [PMID 17452521]
- Id2 acts causally upstream of or within cell morphogenesis involved in neuron differentiation [PMID 23264561]
- Id2 acts causally upstream of or within positive regulation of astrocyte differentiation [PMID 19109490]
- Id2 acts causally upstream of or within olfactory bulb development (results in development of main olfactory bulb) [PMID 19109490]
- Id2 acts causally upstream of or within cellular response to lithium ion [PMID 18367557]
- Id2 acts causally upstream of or within positive regulation of erythrocyte differentiation (occurs in bone marrow) [PMID 18523151]
- Id2 acts causally upstream of or within heart development (results in development of heart) [PMID 15472070]
- Id2 acts causally upstream of or within negative regulation of B cell differentiation (occurs in bone marrow) [PMID 18523151]
- Id2 acts causally upstream of or within positive regulation of erythrocyte differentiation (occurs in spleen) [PMID 18523151]
- Id2 acts causally upstream of or within enucleate erythrocyte differentiation [PMID 15616565]
- Id2 has protein binding; input Tcf12 [PMID 1922066]
- Id2 has protein binding; input Tsc2 [PMID 12200424]
- Id2 has protein binding; input Spi1 [PMID 18523151]
- Id2 has protein binding; input Larp6 [PMID 18848628]
Other statements:
- Id2 (located in cytoplasm (part of sciatic nerve; part of myelinating Schwann cell)) [PMID 9418957]
- Id2 (located in cytoplasm) [GO_REF:0000008]
- Id2 (located in nucleus (part of immature Schwann cell; part of sciatic nerve)) [PMID 9418957]
- Id2 (located in nucleus (part of macrophage; part of liver)) [PMID 15616565]
- Id2 (located in nucleus) [PMID 12878164]